Data on one enzyme class from the literature (BRENDA) (part 2 of 2)
Reaction: Scytalone + NADP+ = 1,3,6,8-Tetrahydroxynaphthalene + NADPH + H+
Natural substrates and products in Phialocephala lagerbergii: 1,3,6,8-Tetrahydroxynaphthalene + NADPH -> Scytalone + NADP+ (the enzyme is involved in the post-aromatic deoxygenation process of fungal melanin and pigments) [Ichinose 1993]
Substrates and products in Phialocephala lagerbergii: 1,3,6,8-Tetrahydroxynaphthalene + NADPH -> Scytalone + NADP+ [Ichinose 1993]; 1,3,8-trihydroxynaphthalene + NADPH + H+ -> vermelone + NADP+ [Ichinose 1993]
Cofactors in Phialocephala lagerbergii: NADPH [Ichinose 1993]
Purification in Phialocephala lagerbergii: partial [Ichinose 1993]
Substrates and products in Sorangium cellulosum: 1,3,6,8-tetrahydroxynaphthalene + NADPH + H+ -> (R)-scytalone + NADP+ [Sone 2018]; 1,3,8-trihydroxynaphthalene + NADPH + H+ -> vermelone + NADP+ [Sone 2018]
Function in Sorangium cellulosum: physiological function (expression of genes CHS1, BdsA, and BdsB is necessary and sufficient for the production of 1,8-dihydroxynaphthalene in a heterologous host. Polyketide synthase CHS1 catalyzes the synthesis of 1,3,6,8-tetrahydroxynaphthalene (T4HN) in vitro. T4HN is converted to 1,8-dihydroxynaphthalene by successive steps of reduction and dehydration, which are catalyzed by BdsA and BdsB. BdsA catalyzes the reduction of T4HN and 1,3,8-trihydroxynaphthalene (T3HN) to scytalone and vermelone, respectively. T4HN reduction by BdsA occurs on the si-face to give (R)-scytalone with more than 99% optical purity) [Sone 2018]
Function in Lomentospora prolificans: physiological function (enzyme-deficient mutants produce orange-brown or green-brown spore suspensions compared with the black spore suspension of the wild-type strain) [Thornton 2015]
Application in Lomentospora prolificans: medicine (development of a monoclonal antibody to be used in combination with a semiselective isolation procedure in order to track the opportunistic pathogen Scedosporium apiospermum in environmental samples containing mixed populations of human pathogenic fungi) [Thornton 2015]

Enzyme: EC 1.1.1.252: tetrahydroxynaphthalene reductase.
Protein in Phialocephala lagerbergii: studied in [Ichinose 1993]
Protein in Sorangium cellulosum: studied in [Sone 2018]
Names used in Sorangium cellulosum: BdsA [Sone 2018]
Protein in Lomentospora prolificans: studied in [Thornton 2015]
Protein in Pyricularia oryzae ATCC MYA-4617: MGG_02252 (Q12634) [Chen 2016]

References:
[Ichinose 1993] Ichinose, K.; Kiyono, J.; Ebizuka, Y.; Sankawa, U. Post-aromatic deoxygenation in polyketide biosynthesis: reduction of aromatic rings in the biosynthesis of fungal melanin and anthraquinone (1993), Chem. Pharm. Bull., 41, 2015-2021.
[Chen 2016] Chen, H.; Han, X.; Qin, N.; Wei, L.; Yang, Y.; Rao, L.; Chi, B.; Feng, L.; Ren, Y.; Wan, J. Synthesis and biological evaluation of novel inhibitors against 1,3,8-trihydroxynaphthalene reductase from Magnaporthe grisea (2016), Bioorg. Med. Chem., 24, 1225-1230.
[Thornton 2015] Thornton, C.R.; Ryder, L.S.; Le Cocq, K.; Soanes, D.M. Identifying the emerging human pathogen Scedosporium prolificans by using a species-specific monoclonal antibody that binds to the melanin biosynthetic enzyme tetrahydroxynaphthalene reductase (2015), Environ. Microbiol., 17, 1023-1038.
[Sone 2018] Sone, Y.; Nakamura, S.; Sasaki, M.; Hasebe, F.; Kim, S.; Funa, N. Bacterial enzymes catalyzing the synthesis of 1,8-dihydroxynaphthalene, a key precursor of dihydroxynaphthalene melanin, from Sorangium cellulosum (2018), Appl. Environ. Microbiol., 84, e00258 .